Organism: Homo sapiens
Source: CancerGeneCensus, tumour types somatic

Members (2):
- PLCG1, PTPRB

Category: angiosarcoma